Caption: SGLT, sodium-glucose linked transporter; GLUT, glucose transporter; GLP-1R, glucagon-like peptide 1 receptor.
Paper: Metabolism and Health Impacts of Dietary Sugars. Yasmine Henna Alam, et al. J Lipid Atheroscler. 2022 Jan;11(1):20-38. PMC8792817, F2
Pathway figure: Metabolism and Health Impacts of Dietary Sugars
